Ligand: GPNMB
Organism: Homo sapiens
Protein name: Transmembrane glycoprotein NMB

Receptors in cell-cell communication lists:
EGFR (Epidermal growth factor receptor): listed by ConnectomeDB2025, NicheNet v1; predicted; PMID 33706413
CD44 (CD44 antigen): listed by ConnectomeDB2025; inferred from the human pair; PMID 29519253
GPR39 (G protein-coupled receptor 39): listed by ConnectomeDB2025; inferred from the human pair; PMID 39455836